The Frataxin (Frataxin) Family (TC 9.B.21)
==========================================

Transporter Classification Database family. Class 9: Incompletely Characterized Transport Systems; subclass 9.B: Putative transport proteins.

The human frataxin protein is a mitochondrial protein, synthesized from a nuclearly encoded precursor, that is probably involved in iron homeostasis. It has been suggested to function in iron transport (Larsson and Luft, 1999). It is encoded by the frdA gene which when defective causes Friedreich's ataxia, an autosomal, recessive, progressive, neurodegenerative disease (Fantini et al. 2017). The disease in most patients is due to GAA triplet repeat expansions in the first intron of the fratixin gene, but sometimes mutation occurs in the coding region. The protein (210 aas) is homologous to the shorter CyaY protein of E. coli (106 aas). The function of this E. coli protein is unknown, but attempts to demonstrate an involvement in iron homeostasis and sensitivity to oxidants using a knockout mutant were not successful (Li et al, 1999).

Frataxin is a ubiquitous protein that plays a role in Fe-S cluster biosynthesis and iron and heme metabolism, although its molecular functions are not clear (Buchensky et al. 2017). In non-photosynthetic eukaryotes, frataxin is encoded by a single gene, and the protein localizes to mitochondria. Buchensky et al. 2017 reported the presence of two functional frataxin isoforms in Zea mays, ZmFH-1 and ZmFH-2. Both proteins have dual localization in mitochondria and chloroplasts, and they play similar but not identical roles in plant cell metabolism. Plant frataxins form dimers and undergo conformational changes under oxygen exposure. CyaY/frataxin family proteins are among some thirty proteins involved in the synthesis of cellular [2Fe 2S] and [4Fe-4S] clusters and their incorporation into numerous apoproteins (Braymer and Lill 2017).

The yeast frataxin homolog, Yfh1, binds two Cu2+ ions and a single Cu+ ion. Mn2+ forms two complexes with Yfh1. Cu and Mn bind Yfh1 with higher affinities than Fe2+(Han et al. 2017).